MAMDC2 (Homo sapiens): relations recorded in Comparative Toxicogenomics Database
Gene-to-gene relations here were derived automatically, often by joining two papers through a shared chemical. They need not mean that one gene acts on the other.

MAMDC2 has its expression controlled by INS [PMID 28628672]; NOG [PMID 27188386]; TGFB1 [PMID 30165855].
MAMDC2 is affected by 17beta-estradiol [PMID 30165855]; 3-isobutyl-1-methyl-7H-xanthine [PMID 28628672]; 4,4'-sulfonyldiphenol [PMID 25912373]; 5-fluorouracil [PMID 16510598]; 8-Br-cAMP [PMID 22079614]; Arsenic Trioxide [PMID 26705709]; CGP 52608 [PMID 28238834]; Dasatinib [PMID 20579391]; aflatoxin B1 [PMID 30157460]; benzo[a]pyrene [PMID 22316170, 27901495]; benzo[a]pyrene diol epoxide I [PMID 20382639]; bisphenol A [PMID 25181051, 27685785, 30816183, 31601247, 31715268, 32156529]; bisphenol F [PMID 28628672]; carbamazepine [PMID 25979313]; dexamethasone [PMID 28628672]; dorsomorphin [PMID 27188386]; doxorubicin [PMID 29803840]; entinostat [PMID 26272509, 27188386]; ethylparaben [PMID 37690743]; fulvestrant [PMID 31601247]; indometacin [PMID 28628672]; methylarsonous acid [PMID 23487506, 24625837]; methylmercury chloride [PMID 28001369]; nickel atom [PMID 25583101]; phenylmercury acetate [PMID 26272509, 27188386].
MAMDC2 is affected by progesterone [PMID 21795739]; sodium arsenite [PMID 34032870]; sulforaphane [PMID 31838189]; temozolomide [PMID 31758290]; triadimefon [PMID 26705709]; trichostatin A [PMID 24935251, 26272509, 27188386]; valproic acid [PMID 23179753, 24383497, 25979313, 26272509, 27188386]; vorinostat [PMID 27188386].
MAMDC2 is in a complex with RORA.